L-proline biosynthesis in Synechococcus sp. (strain CC9902)

Class: Amino-acid biosynthesis

Sub-pathway: L-glutamate 5-semialdehyde from L-glutamate
Step 1 of 2: Glutamate 5-kinase, gene proB (Syncc9902_0786), UniProt Q3AYS3, EC 2.7.2.11
  L-glutamate + ATP = L-glutamyl 5-phosphate + ADP [RHEA:14877]
  Location: Cytoplasm
  Function: Catalyzes the transfer of a phosphate group to glutamate to form L-glutamate 5-phosphate.
  Evidence for the pathway: by sequence model
Step 2 of 2: Gamma-glutamyl phosphate reductase, gene proA (Syncc9902_0927), UniProt Q3AYD4, EC 1.2.1.41
  L-glutamate 5-semialdehyde + phosphate + NADP(+) = L-glutamyl 5-phosphate + NADPH + H(+) [RHEA:19541]
  Location: Cytoplasm
  Function: Catalyzes the NADPH-dependent reduction of L-glutamate 5-phosphate into L-glutamate 5-semialdehyde and phosphate. The product spontaneously undergoes cyclization to form 1-pyrroline-5-carboxylate.
  Evidence for the pathway: by sequence model
